# C1z-C8y:O1a-*:C2b+C2x+C2x-C2b+C8x+C8x; C5x-C8y:*-*:C2x+C2y+O5x-C8x+C8y+O1a
KEGG reaction class RC03375 (atom-type changes at the reaction centre, the different atoms and the matched atoms)

Substrate-product pairs
Protoasukamycin / 4-Hydroxyprotoasukamycin

Reactions
Protoasukamycin + NADH + H+ + Oxygen <=> 4-Hydroxyprotoasukamycin + NAD+ + H2O (R11155)
